5-Pyridoxolactone (cpd03605) in ModelSEED biochemistry

formula C8H7NO3, charge 0, mass 165.0; SMILES Cc1ncc2c(c1O)COC2=O; InChIKey PPAXBSPBIWBREI-UHFFFAOYSA-N

Synonyms: 5-pyridoxic acid lactone; 7-hydroxy-6-methylfuro[3,4-c]pyridin-3(1H)-one

KEGG C06052; MetaCyc CPD-9028; ChEBI 2124

Formed in:
- Isopyridoxal + A <=> 5-Pyridoxolactone + AH2 (rxn06851)
- NAD + Isopyridoxal <=> NADH + H+ + 5-Pyridoxolactone (rxn45908, EC 1.1.1.M46)
Consumed in:
- H2O + 5-Pyridoxolactone => H+ + 5-Pyridoxate (rxn03149)